A mathematical model (Saccharomyces cerevisiae)

Compartments: cell (size 1) GO:0005829; extracellular (size 1) GO:0005576

Species
- ADP [cell]: initial 1.29; CHEBI:16761; KEGG C00008
- ATP [cell]: initial 4.29; CHEBI:15422; KEGG C00002
- acetaldehyde [cell]: symbol AcAld; initial 0.178141; CHEBI:15343; KEGG C00084
- 1,3-bisphosphoglycerate [cell]: symbol BPG; initial 0.000736873; CHEBI:16001; KEGG C00236
- dihydroxyacetone phosphate [cell]: symbol DHAP; initial 0.290344; CHEBI:16108; KEGG C00111
- fructose 1,6-bisphosphate [cell]: symbol F16bP; initial 1.1458; CHEBI:28013; KEGG C05378
- fructose 6-phosphate [cell]: symbol F6P; initial 0.0588603; CHEBI:16084; KEGG C05345
- glucose 1-phosphate [cell]: symbol G1P; initial 0.134812; CHEBI:16077
- glycerol 3-phosphate [cell]: symbol G3P; initial 0.0685007; CHEBI:15978; KEGG C00093
- glucose 6-phosphate [cell]: symbol G6P; initial 0.193121; CHEBI:17665; KEGG C00668
- glyceraldehyde 3-phosphate [cell]: symbol GAP; initial 0.0789728; CHEBI:29052; KEGG C00118
- glucose [cell]: symbol GLC; initial 1.57; CHEBI:4167; KEGG C00031
- NAD [cell]: initial 1.50329; CHEBI:15846; KEGG C00003
- 2-phosphoglycerate [cell]: symbol P2G; initial 0.0169345; CHEBI:17835; KEGG C00631
- 3-phosphoglycerate [cell]: symbol P3G; initial 0.117456; CHEBI:17794; KEGG C00197
- phosphoenolpyruvate [cell]: symbol PEP; initial 0.152501; CHEBI:18021; KEGG C00074
- pyruvate [cell]: symbol PYR; initial 0.527118; CHEBI:15361; KEGG C00022
- trehalose 6-phosphate [cell]: symbol T6P; initial 0.02; CHEBI:18283
- UDP [cell]: initial 0.2815; CHEBI:17659
- UTP [cell]: initial 0.6491; CHEBI:46398
- AMP [cell]: initial 0.44; fixed; CHEBI:16027; KEGG C00020
- NADH [cell]: initial 0.0867097; fixed; CHEBI:16908; KEGG C00004
- UDP glucose [cell]: symbol UDG; initial 0.467246; fixed; CHEBI:18066
- acetate [cell]: symbol ACE; initial 55.7501; fixed; CHEBI:30089
- ethanol [cell]: symbol EtOH; initial 55.4726; fixed; CHEBI:16236; KEGG C00469
- fructose 2,6-bisphosphate [cell]: symbol F26bP; initial 0.003; fixed; CHEBI:28602; KEGG C00665
- glucose [extracellular]: symbol GLCx; initial 74; fixed; CHEBI:4167; KEGG C00031
- glycerol [cell]: symbol GLY; initial 0.15; fixed; CHEBI:17754; KEGG C00116
- succinate [cell]: symbol SUC; initial 0; fixed; CHEBI:30031; KEGG C00042
- trehalose [cell]: symbol TRH; initial 0.00384697; fixed; CHEBI:16551; KEGG C01083
- ADH1 [cell]: initial 0.0409771; fixed
- ADH5 [cell]: initial 0.0010625; fixed
- CDC19 [cell]: initial 0.512098; fixed
- ENO1 [cell]: initial 0.171593; fixed
- ENO2 [cell]: initial 0.493612; fixed
- FBA1 [cell]: initial 0.334599; fixed
- GLK1 [cell]: initial 0.0112717; fixed
- GPD1 [cell]: initial 0.00170878; fixed
- GPD2 [cell]: initial 0.000198351; fixed
- GPM1 [cell]: initial 0.1825; fixed
- HOR2 [cell]: initial 0.00136837; fixed
- HXK1 [cell]: initial 0.00419519; fixed
- HXK2 [cell]: initial 0.0153328; fixed
- PDC1 [cell]: initial 0.266953; fixed
- PDC5 [cell]: initial 0.00308869; fixed
- PDC6 [cell]: initial 0.00163522; fixed
- PFK1 [cell]: initial 0.0116963; fixed
- PFK2 [cell]: initial 0.00975916; fixed
- PGI1 [cell]: initial 0.0345727; fixed
- PGK1 [cell]: initial 0.0644142; fixed
- PGM1 [cell]: initial 0.000815574; fixed; SGD S000001610; UniProt P33401 PGM1
- PGM2 [cell]: initial 0.000314672; fixed; SGD S000004711; UniProt P37012 PGM2
- PYK2 [cell]: initial 0.00151748; fixed
- RHR2 [cell]: initial 0.0127951; fixed
- TDH1 [cell]: initial 0.0877162; fixed
- TDH2 [cell]: initial 0; fixed
- TDH3 [cell]: initial 1.0511; fixed
- TPI1 [cell]: initial 0.0735895; fixed
- TPS1 [cell]: initial 0.00084812; fixed; SGD S000000330; UniProt Q00764 TPS1
- TPS2 [cell]: initial 0.000664963; fixed; SGD S000002481; UniProt P31688 TPS2
- UGP1 [cell]: initial 0.00155053; fixed; SGD S000001518; UniProt P32861 UGP1

Reactions
1. alcohol dehydrogenase (biochemical reaction): acetaldehyde [cell] + NADH [cell] <=> ethanol [cell] + NAD [cell]
   modifiers: ADH1 [cell], ADH5 [cell], acetaldehyde [cell], NADH [cell], ethanol [cell], NAD [cell]
   rate = cell * rmm_bb(AcAld, NADH, EtOH, NAD, Vmax, Kacald, Kiacald, Knadh, Kinadh, Ketoh, Kietoh, Knad, Kinad, Keq)
   with Vmax = 111.335 mM per second, Ketoh = 17 mM, Kinad = 0.92 mM, Keq = 14492.8, Knad = 0.17 mM, Knadh = 0.11 mM, Kinadh = 0.031 mM, Kacald = 1.11 mM, Kiacald = 1.1 mM, Kietoh = 90 mM
   KEGG R00754, EC 1.1.1.1, GO:0004022
2. adenylate kinase (biochemical reaction): 2 ADP [cell] <=> ATP [cell] + AMP [cell]
   modifiers: ADP [cell], AMP [cell], ATP [cell]
   rate = cell * rma(ADP * ADP, AMP * ATP, k, Keq)
   with k = 0.75 per mM per second, Keq = 0.45
   EC 2.7.4.3, GO:0004017, KEGG R00127
3. ATPase (biochemical reaction): ATP [cell] => ADP [cell]
   modifier: ATP [cell]
   rate = cell * imm1_np(ATP, Vmax, Katp)
   with Vmax = 1.13333 mM per second, Katp = 3 mM
   GO:0016887
4. enolase [ENO1] (biochemical reaction): 2-phosphoglycerate [cell] <=> phosphoenolpyruvate [cell]
   modifiers: ENO1 [cell] (raises the rate), 2-phosphoglycerate [cell], phosphoenolpyruvate [cell]
   rate = cell * rmm1(P2G, PEP, ENO1 * kcat, Kp2g, Kpep, Keq_ENO)
   with kcat = 7.6 per second, Kp2g = 0.043 mM, Kpep = 0.5 mM
   KEGG R00658, EC 4.2.1.11, GO:0004634
5. enolase [ENO2] (biochemical reaction): 2-phosphoglycerate [cell] <=> phosphoenolpyruvate [cell]
   modifiers: ENO2 [cell] (raises the rate), 2-phosphoglycerate [cell], phosphoenolpyruvate [cell]
   rate = cell * rmm1(P2G, PEP, ENO2 * kcat, Kp2g, Kpep, Keq_ENO)
   with kcat = 19.87 per second, Kp2g = 0.104 mM, Kpep = 0.5 mM
   KEGG R00658, EC 4.2.1.11, GO:0004634
6. fructosebisphosphate aldolase (biochemical reaction): fructose 1,6-bisphosphate [cell] <=> dihydroxyacetone phosphate [cell] + glyceraldehyde 3-phosphate [cell]
   modifiers: FBA1 [cell] (raises the rate), fructose 1,6-bisphosphate [cell], dihydroxyacetone phosphate [cell], glyceraldehyde 3-phosphate [cell]
   rate = cell * rmm_ub(F16bP, DHAP, GAP, FBA1 * kcat, Kf16bp, Kdhap, Kgap, Kigap, Keq)
   with kcat = 4.139 per second, Kf16bp = 0.4507 mM, Keq = 0.069 mM, Kdhap = 2 mM, Kgap = 2.4 mM, Kigap = 10 mM
   KEGG R01068, EC 4.1.2.13, GO:0004332
7. glycerol 3-phosphate dehydrogenase (biochemical reaction): dihydroxyacetone phosphate [cell] + NADH [cell] <=> glycerol 3-phosphate [cell] + NAD [cell]
   modifiers: ADP [cell] (lowers the rate), ATP [cell] (lowers the rate), fructose 1,6-bisphosphate [cell] (lowers the rate), GPD1 [cell], GPD2 [cell], dihydroxyacetone phosphate [cell], NADH [cell], glycerol 3-phosphate [cell], NAD [cell]
   rate = cell * rmm2_3i(DHAP, NADH, G3P, NAD, F16bP, ATP, ADP, Vmax, Kdhap, Knadh, Kg3p, Knad, Kfbp, Katp, Kadp, Keq)
   with Vmax = 0.783333 mM per second, Knadh = 0.023 mM, Kdhap = 0.54 mM, Keq = 10000, Kfbp = 4.8 mM, Katp = 0.73 mM, Kadp = 2 mM, Knad = 0.93 mM, Kg3p = 1.2 mM
   EC 1.1.1.94, KEGG R00842
8. phosphoglyceromutase (biochemical reaction): 3-phosphoglycerate [cell] <=> 2-phosphoglycerate [cell]
   modifiers: GPM1 [cell], 3-phosphoglycerate [cell], 2-phosphoglycerate [cell]
   rate = cell * rmm1(P3G, P2G, Vmax, Kp3g, Kp2g, Keq)
   with Vmax = 43.0833 mM per second, Kp3g = 1.2 mM, Keq = 0.19, Kp2g = 0.08 mM
   EC 5.4.2.1, GO:0004619, KEGG R01518
9. glycerol 3-phosphatase (biochemical reaction): glycerol 3-phosphate [cell] => glycerol [cell]
   modifiers: HOR2 [cell], RHR2 [cell], glycerol 3-phosphate [cell]
   rate = cell * imm1_np(G3P, Vmax, Kg3p)
   with Vmax = 0.883333 mM per second, Kg3p = 3.5 mM
   EC 3.1.3.21, KEGG R00841
10. hexokinase [GLK1] (biochemical reaction): glucose [cell] + ATP [cell] <=> glucose 6-phosphate [cell] + ADP [cell]
   modifiers: GLK1 [cell] (raises the rate), glucose [cell], ATP [cell], glucose 6-phosphate [cell], ADP [cell]
   rate = cell * rmm2(GLC, ATP, G6P, ADP, GLK1 * kcat, Kglc, Katp, Kg6p, Kadp, Keq_HXK)
   with kcat = 0.0721 per second, Kglc = 0.0106 mM, Katp = 0.865 mM, Kg6p = 30 mM, Kadp = 0.23 mM
   KEGG R02848, EC 2.7.1.1, GO:0004396
11. hexokinase [HXK1] (biochemical reaction): glucose [cell] + ATP [cell] <=> glucose 6-phosphate [cell] + ADP [cell]
   modifiers: HXK1 [cell] (raises the rate), trehalose 6-phosphate [cell] (lowers the rate), glucose [cell], ATP [cell], glucose 6-phosphate [cell], ADP [cell]
   rate = cell * hxk_t6p(GLC, ATP, G6P, ADP, T6P, HXK1 * kcat, Kglc, Katp, Kg6p, Kadp, Kit6p, Keq_HXK)
   with kcat = 10.2 per second, Kglc = 0.15 mM, Katp = 0.293 mM, Kg6p = 30 mM, Kadp = 0.23 mM, Kit6p = 0.2 mM
   KEGG R02848, EC 2.7.1.1, GO:0004396
12. hexokinase [HXK2] (biochemical reaction): glucose [cell] + ATP [cell] <=> glucose 6-phosphate [cell] + ADP [cell]
   modifiers: HXK2 [cell] (raises the rate), trehalose 6-phosphate [cell] (lowers the rate), glucose [cell], ATP [cell], glucose 6-phosphate [cell], ADP [cell]
   rate = cell * hxk_t6p(GLC, ATP, G6P, ADP, T6P, HXK2 * kcat, Kglc, Katp, Kg6p, Kadp, Kit6p, Keq_HXK)
   with kcat = 63.1 per second, Kglc = 0.2 mM, Katp = 0.195 mM, Kg6p = 30 mM, Kadp = 0.23 mM, Kit6p = 0.04 mM
   KEGG R02848, EC 2.7.1.1, GO:0004396
13. pyruvate decarboxylase [PDC1] (biochemical reaction): pyruvate [cell] => acetaldehyde [cell]
   modifiers: PDC1 [cell] (raises the rate), pyruvate [cell]
   rate = cell * imm1_np(PYR, PDC1 * kcat, Kpyr)
   with kcat = 12.14 per second, Kpyr = 8.5 mM
   KEGG R00636, EC 4.1.1.1, GO:0004737
14. pyruvate decarboxylase [PDC5] (biochemical reaction): pyruvate [cell] => acetaldehyde [cell]
   modifiers: PDC5 [cell] (raises the rate), pyruvate [cell]
   rate = cell * imm1_np(PYR, PDC5 * kcat, Kpyr)
   with kcat = 10.32 per second, Kpyr = 7.08 mM
   KEGG R00636, EC 4.1.1.1, GO:0004737
15. pyruvate decarboxylase [PDC6] (biochemical reaction): pyruvate [cell] => acetaldehyde [cell]
   modifiers: PDC6 [cell] (raises the rate), pyruvate [cell]
   rate = cell * imm1_np(PYR, PDC6 * kcat, Kpyr)
   with kcat = 9.21 per second, Kpyr = 2.92 mM
   KEGG R00636, EC 4.1.1.1, GO:0004737
16. phosphofructokinase (biochemical reaction): ATP [cell] + fructose 6-phosphate [cell] => ADP [cell] + fructose 1,6-bisphosphate [cell]
   modifiers: AMP [cell] (raises the rate), fructose 2,6-bisphosphate [cell] (raises the rate), PFK1 [cell], PFK2 [cell], fructose 6-phosphate [cell], ATP [cell], fructose 1,6-bisphosphate [cell], ADP [cell]
   rate = cell * pfk_keq(F6P, ATP, F16bP, ADP, AMP, F26bP, min(PFK1, PFK2) * kcat, gR, Kf6p, Katp, L0, Ciatp, Kiatp, Camp, Kamp, Cf26, Kf26, Cf16, Kf16, Catp, Kadp, Keq)
   with kcat = 209.6 per second, gR = 5.12, Kf6p = 0.1 mM, Katp = 0.71 mM, L0 = 0.66, Ciatp = 100, Kiatp = 0.65 mM, Camp = 0.0845, Kamp = 0.0995 mM, Cf26 = 0.0174, Kf26 = 0.000682 mM, Cf16 = 0.397, Kf16 = 0.111 mM, Catp = 3, Kadp = 1 mM, Keq = 800
   EC 2.7.1.11, GO:0003872, KEGG R00756
17. phosphoglucose isomerase (biochemical reaction): glucose 6-phosphate [cell] <=> fructose 6-phosphate [cell]
   modifiers: PGI1 [cell] (raises the rate), glucose 6-phosphate [cell], fructose 6-phosphate [cell]
   rate = cell * rmm1(G6P, F6P, PGI1 * kcat, Kg6p, Kf6p, Keq)
   with kcat = 487.36 per second, Kg6p = 1.0257 mM, Keq = 0.29, Kf6p = 0.307 mM
   KEGG R00771, EC 5.3.1.9, GO:0004347
18. 3-phosphoglycerate kinase (biochemical reaction): ADP [cell] + 1,3-bisphosphoglycerate [cell] <=> ATP [cell] + 3-phosphoglycerate [cell]
   modifiers: PGK1 [cell] (raises the rate), 1,3-bisphosphoglycerate [cell], ADP [cell], 3-phosphoglycerate [cell], ATP [cell]
   rate = cell * pgk_fun(BPG, ADP, P3G, ATP, PGK1 * kcat, Kbpg, Kadp, Kp3g, Katp, Keq, nHadp)
   with kcat = 58.6 per second, Keq = 3200, Kp3g = 4.58 mM, Katp = 1.99 mM, Kbpg = 0.003 mM, Kadp = 0.2 mM, nHadp = 2
   KEGG R01512, EC 2.7.2.3, GO:0004618
19. phosphoglucomutase (biochemical reaction): glucose 6-phosphate [cell] <=> glucose 1-phosphate [cell]
   modifiers: PGM1 [cell], PGM2 [cell], glucose 6-phosphate [cell], glucose 1-phosphate [cell]
   rate = rescale_TRH * cell * rmm1(G6P, G1P, Vmax, Kg6p, Kg1p, Keq)
   with Vmax = 0.00590833 mM per second, Kg6p = 0.05 mM, Kg1p = 0.023 mM, Keq = 0.1667
   EC 5.4.2.2
20. pyruvate kinase (biochemical reaction): ADP [cell] + phosphoenolpyruvate [cell] <=> ATP [cell] + pyruvate [cell]
   modifiers: CDC19 [cell], PYK2 [cell], phosphoenolpyruvate [cell], ADP [cell], pyruvate [cell], ATP [cell]
   rate = cell * rmm2(PEP, ADP, PYR, ATP, Vmax, Kpep, Kadp, Kpyr, Katp, Keq)
   with Vmax = 16.6667 mM per second, Kpep = 0.14 mM, Kadp = 0.53 mM, Keq = 6500, Kpyr = 21 mM, Katp = 1.5 mM
   KEGG R00200, EC 2.7.1.40, GO:0004743
21. glyceraldehyde phosphate dehydrogenase [TDH1] (biochemical reaction): glyceraldehyde 3-phosphate [cell] + NAD [cell] <=> 1,3-bisphosphoglycerate [cell] + NADH [cell]
   modifiers: TDH1 [cell] (raises the rate), glyceraldehyde 3-phosphate [cell], NAD [cell], 1,3-bisphosphoglycerate [cell], NADH [cell]
   rate = cell * rmm2(GAP, NAD, BPG, NADH, TDH1 * kcat, Kgap, Knad, Kbpg, Knadh, Keq_TDH)
   with kcat = 19.12 per second, Kgap = 0.495 mM, Knad = 0.09 mM, Kbpg = 0.0098 mM, Knadh = 0.06 mM
   KEGG R01061, EC 1.2.1.12, GO:0004365
22. glyceraldehyde phosphate dehydrogenase [TDH2] (biochemical reaction): glyceraldehyde 3-phosphate [cell] + NAD [cell] <=> 1,3-bisphosphoglycerate [cell] + NADH [cell]
   modifiers: TDH2 [cell] (raises the rate), glyceraldehyde 3-phosphate [cell], NAD [cell], 1,3-bisphosphoglycerate [cell], NADH [cell]
   rate = cell * rmm2(GAP, NAD, BPG, NADH, TDH2 * kcat, Kgap, Knad, Kbpg, Knadh, Keq_TDH)
   with kcat = 8.633 per second, Kgap = 0.77 mM, Knad = 0.09 mM, Kbpg = 0.0098 mM, Knadh = 0.06 mM
   KEGG R01061, EC 1.2.1.12, GO:0004365
23. glyceraldehyde phosphate dehydrogenase [TDH3] (biochemical reaction): glyceraldehyde 3-phosphate [cell] + NAD [cell] <=> 1,3-bisphosphoglycerate [cell] + NADH [cell]
   modifiers: TDH3 [cell] (raises the rate), glyceraldehyde 3-phosphate [cell], NAD [cell], 1,3-bisphosphoglycerate [cell], NADH [cell]
   rate = cell * rmm2(GAP, NAD, BPG, NADH, TDH3 * kcat, Kgap, Knad, Kbpg, Knadh, Keq_TDH)
   with kcat = 18.162 per second, Kgap = 0.423 mM, Knad = 0.09 mM, Kbpg = 0.909 mM, Knadh = 0.06 mM
   KEGG R01061, EC 1.2.1.12, GO:0004365
24. triosephosphate isomerase (biochemical reaction): dihydroxyacetone phosphate [cell] <=> glyceraldehyde 3-phosphate [cell]
   modifiers: TPI1 [cell], dihydroxyacetone phosphate [cell], glyceraldehyde 3-phosphate [cell]
   rate = cell * rma(DHAP, GAP, k, Keq)
   with k = 7500 per second, Keq = 0.045
   KEGG R01015, EC 5.3.1.1, GO:0004807
25. T6P phosphatase (biochemical reaction): trehalose 6-phosphate [cell] => trehalose [cell]
   modifiers: TPS1 [cell], TPS2 [cell], trehalose 6-phosphate [cell]
   rate = rescale_TRH * cell * imm1_np(T6P, Vmax, Kt6p)
   with Vmax = 0.108333 mM per second, Kt6p = 0.5 mM
   EC 3.1.3.12
26. T6P synthase (biochemical reaction): glucose 6-phosphate [cell] + UDP glucose [cell] => trehalose 6-phosphate [cell] + UDP [cell]
   modifiers: TPS1 [cell], TPS2 [cell], glucose 6-phosphate [cell], UDP glucose [cell]
   rate = rescale_TRH * cell * imm2_np(G6P, UDG, Vmax, Kg6p, Kudg)
   with Vmax = 0.02285 mM per second, Kg6p = 3.8 mM, Kudg = 0.886 mM
   EC 2.4.1.15
27. UDP glucose phosphorylase (biochemical reaction): glucose 1-phosphate [cell] + UTP [cell] => UDP glucose [cell]
   modifiers: UGP1 [cell], UTP [cell], glucose 1-phosphate [cell], UDP glucose [cell]
   rate = rescale_TRH * cell * ugp_fun(UTP, G1P, UDG, Vmax, Kutp, Kiutp, Kg1p, Kiudg)
   with Vmax = 0.613667 mM per second, Kutp = 0.11 mM, Kiutp = 0.11 mM, Kg1p = 0.32 mM, Kiudg = 0.0035 mM
   EC 2.7.7.9
28. acetate branch (biochemical reaction): acetaldehyde [cell] + NAD [cell] => acetate [cell] + NADH [cell]
   modifiers: acetaldehyde [cell], NAD [cell]
   rate = cell * ima(AcAld * NAD, k)
   with k = 0.0055434 per mM per second
   GO:0006105
29. succinate branch (biochemical reaction): pyruvate [cell] + 3 NAD [cell] => 0.75 succinate [cell] + 3 NADH [cell]
   modifiers: pyruvate [cell], NAD [cell]
   rate = cell * ima(PYR * NAD, k)
   with k = 0.00549664 per mM per second
   GO:0006105
30. UDP to UTP pseudoreaction (biochemical reaction): UDP [cell] + ATP [cell] => UTP [cell] + ADP [cell]
   modifiers: UDP [cell], ATP [cell]
   rate = rescale_TRH * cell * ima(UDP * ATP, k)
   with k = 0.00345027 per mM per second
31. glucose transport (transport): glucose [extracellular] <=> glucose [cell]
   modifiers: glucose [extracellular], glucose [cell]
   rate = cell * fd(GLCx, GLC, Vmax, Kglc, Ki)
   with Vmax = 3.35 mM per second, Kglc = 0.9 mM, Ki = 0.91
   GO:0015758

Rules and equations
- AMP = max(sum_AXP - ATP - ADP, 0)
- NADH = max(sum_NAD - NAD, 0)
- UDG = max(sum_UXP - UTP - UDP, 0)
- energy_charge = (ATP + ADP / 2) / sum_AXP
- fit_conc = sqrt(((1 - DHAP * volume * NA / 3496987)^2 + (1 - F16bP * volume * NA / 13800392)^2 + (1 - F6P * volume * NA / 708930)^2 + (1 - G6P * volume * NA / 2326001)^2 + (1 - GAP * volume * NA / 951170)^2 + (1 - GLC * volume * NA / 18909525)^2 + (1 - PEP * volume * NA / 1836769)^2 + (1 - PYR * volume * NA / 6348755)^2 + (1 - sum_PXG * volume * NA / 1618640)^2) / 9)
- sum_PXG = P2G + P3G

Functions
- fd(S, P, V, K, Ki) = V * (S - P) / K / (1 + S / K + P / K + Ki * S / K * P / K)
- rmm2(S1, S2, P1, P2, V, KS1, KS2, KP1, KP2, Keq) = V * (S1 * S2 / (KS1 * KS2) - P1 * P2 / (KS1 * KS2 * Keq)) / ((1 + S1 / KS1 + P1 / KP1) * (1 + S2 / KS2 + P2 / KP2))
- rmm1(S, P, V, KS, KP, Keq) = V * (S / KS - P / (KS * Keq)) / (1 + S / KS + P / KP)
- rmm_ub(S, P1, P2, V, KS, KP1, KP2, KiP2, Keq) = V * (S / KS - P1 * P2 / (KS * Keq)) / (1 + S / KS + P1 / KP1 + P2 / KP2 + S * P2 / (KS * KiP2) + P1 * P2 / (KP1 * KP2))
- rma(S, P, k, Keq) = k * (S - P / Keq)
- hill(S, Vmax, KS, nH) = Vmax * (S / KS)^nH / (1 + (S / KS)^nH)
- rmm_bb(S1, S2, P1, P2, V, KS1, KiS1, KS2, KiS2, KP1, KiP1, KP2, KiP2, Keq) = V * (S1 * S2 / (KS1 * KiS2) - P1 * P2 / (KS1 * KiS2 * Keq)) / (1 + S2 / KiS2 + S1 * KS2 / (KiS2 * KS1) + P1 * KP2 / (KiP2 * KP1) + P2 / KiP2 + S1 * S2 / (KiS2 * KS1) + S2 * P1 * KP2 / (KiS2 * KiP2 * KP1) + S1 * P2 * KS2 / (KiS2 * KiP2 * KS1) + P1 * P2 / (KP1 * KiP2) + S1 * S2 * P1 / (KiS2 * KiP1 * KS1) + S1 * P1 * P2 / (KiS1 * KiP2 * KP1))
- ima(S, k) = k * S
- pfk_keq(F6P, ATP, F16bP, ADP, AMP, F26bP, Vmax, gR, Kf6p, Katp, L0, Ciatp, Kiatp, Camp, Kamp, Cf26, Kf26, Cf16, Kf16, Catp, Kadp, Keq) = Vmax * gR * F6P / Kf6p * ATP / Katp * (1 - F16bP * ADP / (F6P * ATP) / Keq) * (1 + F6P / Kf6p + ATP / Katp + gR * F6P / Kf6p * ATP / Katp + F16bP / Kf16 + ADP / Kadp + gR * F16bP / Kf16 * ADP / Kadp) / ((1 + F6P / Kf6p + ATP / Katp + gR * F6P / Kf6p * ATP / Katp + F16bP / Kf16 + ADP / Kadp + gR * F16bP / Kf16 * ADP / Kadp)^2 + L0 * ((1 + Ciatp * ATP / Kiatp) / (1 + ATP / Kiatp))^2 * ((1 + Camp * AMP / Kamp) / (1 + AMP / Kamp))^2 * ((1 + Cf26 * F26bP / Kf26 + Cf16 * F16bP / Kf16) / (1 + F26bP / Kf26 + F16bP / Kf16))^2 * (1 + Catp * ATP / Katp)^2)
- max(a, b) = (a + b + abs(a - b)) / 2
- imm1_np(S, V, KS) = V * S / KS / (1 + S / KS)
- rmm2_3i(S1, S2, P1, P2, i1, i2, i3, V, KS1, KS2, KP1, KP2, Ki1, Ki2, Ki3, Keq) = V / (KS1 * KS2) * (S1 * S2 - P1 * P2 / Keq) / ((1 + i1 / Ki1 + i2 / Ki2 + i3 / Ki3) * (1 + S1 / KS1 + P1 / KP1) * (1 + S2 / KS2 + P2 / KP2))
- min(a, b) = (a + b - abs(a - b)) / 2
- imm2_np(S1, S2, V, KS1, KS2) = V * S1 * S2 / (KS1 * KS2) / ((1 + S1 / KS1) * (1 + S2 / KS2))
- ugp_fun(UTP, G1P, UDG, Vmax, Kutp, Kiutp, Kg1p, Kiudg) = Vmax * UTP * G1P / (Kutp * Kg1p) / (Kiutp / Kutp + UTP / Kutp + G1P / Kg1p + UTP * G1P / (Kutp * Kg1p) + Kiutp / Kutp * UDG / Kiudg + G1P * UDG / (Kg1p * Kiudg))
- hxk_t6p(S1, S2, P1, P2, I, V, KS1, KS2, KP1, KP2, KI, Keq) = V * (S1 * S2 / (KS1 * KS2) - P1 * P2 / (KS1 * KS2 * Keq)) / ((1 + S1 / KS1 + P1 / KP1 + I / KI) * (1 + S2 / KS2 + P2 / KP2))
- pgk_fun(S1, S2, P1, P2, V, KS1, KS2, KP1, KP2, Keq, nS2) = V * (S2 / KS2)^(nS2 - 1) * (S1 * S2 / (KS1 * KS2) - P1 * P2 / (KS1 * KS2 * Keq)) / ((1 + S1 / KS1 + P1 / KP1) * (1 + (S2 / KS2)^nS2 + P2 / KP2))

Parameters
Keq_ENO = 6.7; Keq_HXK = 2000; Keq_TDH = 0.00533413; NA (Avogadro constant) = 6.02214e+20 per mmol; rescale_TRH = 22; sum_AXP = 6.02 mM; sum_NAD = 1.59 mM; sum_UXP = 1.39785 mM; volume = 2e-14 litre

Initial assignments
- ADH1 = 493540 / volume / NA
- ADH5 = 12797 / volume / NA
- ACE = 671469373 / volume / NA
- CDC19 = 6167846 / volume / NA
- DHAP = 3496987 / volume / NA
- EtOH = 668127260 / volume / NA
- ENO1 = 2066714 / volume / NA
- ENO2 = 5945196 / volume / NA
- F16bP = 13800392 / volume / NA
- F6P = 708930 / volume / NA
- FBA1 = 4030000 / volume / NA
- G6P = 2326001 / volume / NA
- GAP = 951170 / volume / NA
- GLC = 18909525 / volume / NA
- GPM1 = 2198082 / volume / NA
- GLK1 = 135760 / volume / NA
- G3P = 825042 / volume / NA
- GPD1 = 20581 / volume / NA
- GPD2 = 2389 / volume / NA
- G1P = 1623715 / volume / NA
- HXK1 = 50528 / volume / NA
- HXK2 = 184673 / volume / NA
- HOR2 = 16481 / volume / NA
- PEP = 1836769 / volume / NA
- PYR = 6348755 / volume / NA
- PDC1 = 3215253 / volume / NA
- PDC5 = 37201 / volume / NA
- PDC6 = 19695 / volume / NA
- PFK1 = 140873 / volume / NA
- PFK2 = 117542 / volume / NA
- PGI1 = 416403 / volume / NA
- PGK1 = 775823 / volume / NA
- PYK2 = 18277 / volume / NA
- PGM1 = 9823 / volume / NA
- PGM2 = 3790 / volume / NA
- RHR2 = 154108 / volume / NA
- TRH = 46334 / volume / NA
- TDH1 = 1056478 / volume / NA
- TDH3 = 12659757 / volume / NA
- TPI1 = 886332 / volume / NA
- TPS1 = 10215 / volume / NA
- TPS2 = 8009 / volume / NA
- UGP1 = 18675 / volume / NA

This is Smallbone2013 - Glycolysis in S.cerevisiae - Iteration 13 (BioModels MODEL1303260013).

Organism: Saccharomyces cerevisiae

Smallbone2013 - Glycolysis in S.cerevisiae - Iteration 13
This model is described in the article:
A model of yeast glycolysis based on a consistent kinetic characterization of all its enzymes
Kieran Smallbone, Hanan L. Messiha, Kathleen M. Carroll, Catherine L. Winder, Naglis Malys, Warwick B. Dunn, Ettore Murabito, Neil Swainston, Joseph O. Dada, Farid Khan, Pınar Pir, Evangelos Simeonidis, Irena Spasić, Jill Wishart, Dieter Weichart, Neil W. Hayes, Daniel Jameson, David S. Broomhead, Stephen G. Oliver, Simon J. Gaskell, John E.G. McCarthy, Norman W. Paton, Hans V. Westerhoff, Douglas B. Kell, Pedro Mendes
FEBS Letters (in press)
Abstract:
We present an experimental and computational pipeline for the generation of kinetic models of metabolism, and demonstrate its application to glycolysis in Saccharomyces cerevisiae. Starting from an approximate mathematical model, we employ a “cycle of knowledge” strategy, identifying the steps with most control over flux. Kinetic parameters of the individual isoenzymes within these steps are measured experimentally under a standardised set of conditions. Experimental strategies are applied to establish a set of in vivo concentrations for isoenzymes and metabolites. The data are integrated into a mathematical model that is used to predict a new set of metabolite concentrations and reevaluate the control properties of the system. This bottom-up modelling study reveals that control over the metabolic network most directly involved in yeast glycolysis is more widely distributed than previously thought.